Aplp2 (MGI:MGI:88047)
Organism: Mus musculus
Type: Gene Ontology causal activity model

Annotated activities:
- Aplp2 acts causally upstream of or within embryo development (results in development of sternomastoid) [genetic interaction: PMID 15689559]
- Aplp2 acts causally upstream of or within locomotory behavior [genetic interaction: PMID 9461064]
- Aplp2 acts causally upstream of or within midbrain development (results in development of sternomastoid) [genetic interaction: PMID 15689559]
- Aplp2 acts causally upstream of or within extracellular matrix organization (occurs in cerebral cortex) [genetic interaction: PMID 15385965]
- Aplp2 acts causally upstream of or within mating behavior [genetic interaction: PMID 9461064]
- Aplp2 acts causally upstream of or within suckling behavior [genetic interaction: PMID 9461064]
- Aplp2 acts causally upstream of or within forebrain development (results in development of sternomastoid) [genetic interaction: PMID 15689559]
- Aplp2 acts causally upstream of or within forebrain development (results in development of cerebral cortex) [genetic interaction: PMID 15385965]
- Aplp2 acts causally upstream of or within intracellular copper ion homeostasis (occurs in cerebral cortex) [mutant phenotype: PMID 10526140]
- Aplp2 acts causally upstream of or within obsolete regulation of epidermal growth factor-activated receptor activity [genetic interaction: PMID 17556541]
- Aplp2 acts causally upstream of or within neuromuscular process controlling balance [genetic interaction: PMID 9461064]
- Aplp2 acts causally upstream of or within regulation of protein binding [genetic interaction: PMID 17920016]
- Aplp2 acts causally upstream of or within cholesterol metabolic process [genetic interaction: PMID 17920016]
- Aplp2 has protein binding; input Cpeb1 [physical interaction: PMID 16314516]
- Aplp2 has protein binding; input Apbb1 [physical interaction: PMID 8894693]